Candidate Homo sapiens genes, from OCR of the figure and alias matching: MTOR, POMC, SOCS3, JAK2, STAT3
Candidate Mus musculus genes, from OCR of the figure and alias matching: Mtor, Pomc, Socs3, Jak2, Stat3

Caption: The complexity of leptin resistance. This figure summarizes multiple factors contributing to leptin resistance in obesity, including hyperleptinemia, reduced BBB permeability, impaired JAK2–STAT3 signaling, damaged autophagy, ER stress, inflammation, decreased leptin receptor expression/sensitivity, signaling pathway dysfunction, increased mTOR activity, and peripheral leptin resistance
Paper: Leptin and leptin resistance in obesity: current evidence, mechanisms and future directions. Wenjing Hu, et al. Endocr Connect. 2025 Sep;14(9). PMC12486228, F1
Pathway figure: Complexity of leptin resistance
